Pathway: glycolysis
Organism: Caldanaerobacter subterraneus subsp. tengcongensis (strain DSM 15242 / JCM 11007 / NBRC 100824 / MB4) (Thermoanaerobacter tengcongensis)

Class: Carbohydrate degradation

Sub-pathway: D-glyceraldehyde 3-phosphate and glycerone phosphate from D-glucose
Step 2 of 4: Glucose-6-phosphate isomerase, gene pgi (TTE1806), UniProt Q8R924, EC 5.3.1.9
  alpha-D-glucose 6-phosphate = beta-D-fructose 6-phosphate [RHEA:11816]
  Location: Cytoplasm
  Function: Catalyzes the reversible isomerization of glucose-6-phosphate to fructose-6-phosphate.
  Evidence for the pathway: by sequence model
Step 3 of 4: ATP-dependent 6-phosphofructokinase, gene pfkA (TTE1816), UniProt Q8R914, EC 2.7.1.11
  beta-D-fructose 6-phosphate + ATP = beta-D-fructose 1,6-bisphosphate + ADP + H(+) [RHEA:16109]
  Cofactors: Mg(2+)
  Regulation: Allosterically activated by ADP and other diphosphonucleosides, and allosterically inhibited by phosphoenolpyruvate.
  Location: Cytoplasm
  Function: Catalyzes the phosphorylation of D-fructose 6-phosphate to fructose 1,6-bisphosphate by ATP, the first committing step of glycolysis.
  Evidence for the pathway: by sequence model

Sub-pathway: D-glyceraldehyde 3-phosphate from glycerone phosphate
Step 1 of 1: Triosephosphate isomerase, gene tpiA (TTE1760), UniProt Q8R966, EC 5.3.1.1
  D-glyceraldehyde 3-phosphate = dihydroxyacetone phosphate [RHEA:18585]
  Location: Cytoplasm
  Evidence for the pathway: by sequence model

Sub-pathway: pyruvate from D-glyceraldehyde 3-phosphate
Step 2 of 5: Phosphoglycerate kinase, gene pgk (TTE1761), UniProt Q8R965, EC 2.7.2.3
  (2R)-3-phosphoglycerate + ATP = (2R)-3-phospho-glyceroyl phosphate + ADP [RHEA:14801]
  Location: Cytoplasm
  Evidence for the pathway: by sequence model
Step 3 of 5: 2,3-bisphosphoglycerate-dependent phosphoglycerate mutase, gene gpmA (TTE2487), UniProt Q8R7C8, EC 5.4.2.11
  (2R)-2-phosphoglycerate = (2R)-3-phosphoglycerate [RHEA:15901]
  Function: Catalyzes the interconversion of 2-phosphoglycerate and 3-phosphoglycerate.
  Evidence for the pathway: by sequence model
Step 4 of 5: Enolase, gene eno (TTE1759), UniProt Q8R967, EC 4.2.1.11
  (2R)-2-phosphoglycerate = phosphoenolpyruvate + H2O [RHEA:10164]
  Cofactors: Mg(2+)
  Location: Cytoplasm. Secreted. Cell surface
  Function: Catalyzes the reversible conversion of 2-phosphoglycerate (2-PG) into phosphoenolpyruvate (PEP). It is essential for the degradation of carbohydrates via glycolysis.
  Evidence for the pathway: by sequence model
